MNXR174592: Mg2+-ATPase

Reaction: H(+) [side 1] + ADP [side 1] + 1,2-di-(9Z,12Z)-octadecadienoyl-sn-glycero-3-phospho-1D-myo-inositol [side 2] + phosphate [side 1] = ATP [side 1] + 1,2-di-(9Z,12Z)-octadecadienoyl-sn-glycero-3-phospho-1D-myo-inositol [side 1] + H2O [side 1]
Mass and charge balanced. Transport between compartments.
EC numbers: 3.6.3.1 (Transferred entry: 7.6.2.1)

The same reaction in each source database:
- ModelSEED rxn18265 (Mg2+-ATPase; 3.6.3.1-RXN.ce.metaexp.CPD-8328_CPD-8328; ATP phosphohydrolase (phospholipid-flipping); aminophospholipid-transporting ATPase; flippase; phospholipid-translocating ATPase): H2O [inside] + ATP [inside] + 1,2-(9Z,12Z-octadecadienoyl)-sn-glycero-3-phospho-(1'-myo-inositol) [inside] = ADP [inside] + Phosphate [inside] + H+ [inside] + 1,2-(9Z,12Z-octadecadienoyl)-sn-glycero-3-phospho-(1'-myo-inositol) [outside]
